SLBP (Homo sapiens): relations recorded in Comparative Toxicogenomics Database
Gene-to-gene relations here were derived automatically, often by joining two papers through a shared chemical. They need not mean that one gene acts on the other.

SLBP has its expression controlled by CHRNA7 [PMID 35929799]; CSNK2A1 [PMID 35929799].
SLBP has its state changed by OGA.
SLBP is affected by (S)-colchicine [PMID 24211769]; 2,3,7,8-tetrachlorodibenzodioxine [PMID 22574217]; 5-azacytidine [PMID 25266719]; Enterolactone [PMID 19167446]; FR900359 [PMID 37730182]; N(alpha)-methyl-L-tryptophan [PMID 31054353]; N-benzyloxycarbonyl-L-leucyl-L-leucyl-L-leucinal [PMID 25266719]; Nicotine [PMID 35929799]; Resveratrol [PMID 19167446]; acrylamide [PMID 32763439]; adenine [PMID 24211769]; aflatoxin B1 [PMID 22100608, 27153756]; azathioprine [PMID 22623647]; benzo[a]pyrene [PMID 17942131, 20504355, 21632981, 32234424]; benzo[a]pyrene diol epoxide I [PMID 20382639]; benzo[e]pyrene [PMID 30157460]; butyric acid [PMID 25266719]; cisplatin [PMID 24211769, 27594783]; coumarin [PMID 35688186]; coumestrol [PMID 19167446]; cyclosporin A [PMID 20106945, 25562108]; deguelin [PMID 33512557]; doxorubicin [PMID 29803840]; enzyme inhibitor [PMID 23301498]; ethyl methanesulfonate [PMID 24211769].
SLBP is affected by etoposide [PMID 24211769]; fulvestrant [PMID 31601247]; hydrogen peroxide [PMID 21179406]; hydroxyurea [PMID 24211769]; menadione [PMID 20044591]; methapyrilene [PMID 30157460]; methyl methanesulfonate [PMID 24211769]; mitomycin C [PMID 24211769]; paracetamol [PMID 21420995, 33387578]; picoxystrobin [PMID 33512557]; ribonucleotide; rotenone [PMID 33512557]; seliciclib [PMID 35929799]; sodium arsenite [PMID 25266719, 28595984, 34032870]; testosterone [PMID 33359661]; troglitazone [PMID 19140230].